Curated chemical-gene interactions, Comparative Toxicogenomics Database (part 10 of 20)
Organism: Mus musculus

- [Air Pollutants results in increased abundance of [Ozone co-treated with the compound]] which results in increased expression of INTS2 mRNA (PMID 34911549)
- [Air Pollutants results in increased abundance of [Ozone co-treated with the compound]] which results in decreased expression of IP6K1 mRNA (PMID 34911549)
- [Air Pollutants results in increased abundance of [Ozone co-treated with the compound]] which results in decreased expression of IP6K3 mRNA (PMID 34911549)
- [Air Pollutants results in increased abundance of [Ozone co-treated with the compound]] which results in decreased expression of IPCEF1 mRNA (PMID 34911549)
- [Air Pollutants results in increased abundance of [Ozone co-treated with the compound]] which results in increased expression of IPO4 mRNA (PMID 34911549)
- [Air Pollutants results in increased abundance of [Ozone co-treated with the compound]] which results in increased expression of IQCH mRNA (PMID 34911549)
- [Air Pollutants results in increased abundance of [Ozone co-treated with the compound]] which results in increased expression of IQCK mRNA (PMID 34911549)
- [Air Pollutants results in increased abundance of [Ozone co-treated with the compound]] which results in increased expression of IQGAP2 mRNA (PMID 34911549)
- [Air Pollutants results in increased abundance of [Ozone co-treated with the compound]] which results in increased expression of IQGAP3 mRNA (PMID 34911549)
- [Air Pollutants results in increased abundance of [Ozone co-treated with the compound]] which results in decreased expression of IQSEC2 mRNA (PMID 34911549)
- [Air Pollutants results in increased abundance of [Ozone co-treated with the compound]] which results in increased expression of IQUB mRNA (PMID 34911549)
- [Air Pollutants results in increased abundance of [Ozone co-treated with the compound]] which results in decreased expression of IRAG2 mRNA (PMID 34911549)
- [Air Pollutants results in increased abundance of [Ozone co-treated with the compound]] which results in increased expression of IRAK1BP1 mRNA (PMID 34911549)
- [Air Pollutants results in increased abundance of [Ozone co-treated with the compound]] which results in decreased expression of IRF2 mRNA (PMID 34911549)
- [Air Pollutants results in increased abundance of [Ozone co-treated with the compound]] which results in decreased expression of IRF2BP2 mRNA (PMID 34911549)
- [Air Pollutants results in increased abundance of [Ozone co-treated with the compound]] which results in decreased expression of IRF4 mRNA (PMID 34911549)
- [Air Pollutants results in increased abundance of [Ozone co-treated with the compound]] which results in decreased expression of IRF8 mRNA (PMID 34911549)
- [Air Pollutants results in increased abundance of [Ozone co-treated with the compound]] which results in decreased expression of IRGM2 mRNA (PMID 34911549)
- [Air Pollutants results in increased abundance of [Ozone co-treated with the compound]] which results in increased expression of ISCA2 mRNA (PMID 34911549)
- [Air Pollutants results in increased abundance of [Ozone co-treated with the compound]] which results in decreased expression of ISM1 mRNA (PMID 34911549)
- [Air Pollutants results in increased abundance of [Ozone co-treated with the compound]] which results in increased expression of ISOC2B mRNA (PMID 34911549)
- [Air Pollutants results in increased abundance of [Ozone co-treated with the compound]] which results in increased expression of ISYNA1 mRNA (PMID 34911549)
- [Air Pollutants results in increased abundance of [Ozone co-treated with the compound]] which results in decreased expression of ITGA1 mRNA (PMID 34911549)
- [Air Pollutants results in increased abundance of the compound] which results in increased expression of ITGA2B mRNA (PMID 34911549)
- [Air Pollutants results in increased abundance of [Ozone co-treated with the compound]] which results in decreased expression of ITGA4 mRNA (PMID 34911549)
- [Air Pollutants results in increased abundance of [Ozone co-treated with the compound]] which results in decreased expression of ITGA8 mRNA (PMID 34911549)
- [Air Pollutants results in increased abundance of [Ozone co-treated with the compound]] which results in decreased expression of ITGAL mRNA (PMID 34911549)
- [Air Pollutants results in increased abundance of the compound] which results in increased expression of ITGAL mRNA (PMID 34911549)
- [Air Pollutants results in increased abundance of [Ozone co-treated with the compound]] which results in decreased expression of ITGAM mRNA (PMID 34911549)
- [Air Pollutants results in increased abundance of the compound] which results in increased expression of ITGAM mRNA (PMID 34911549)
- [the compound results in increased abundance of Particulate Matter] which results in increased expression of ITGAV mRNA (PMID 37981204)
- [Air Pollutants results in increased abundance of the compound] which results in increased expression of ITGAX mRNA (PMID 34911549)
- [Air Pollutants results in increased abundance of [Ozone co-treated with the compound]] which results in increased expression of ITGB2 mRNA (PMID 34911549)
- [Air Pollutants results in increased abundance of the compound] which results in increased expression of ITGB2 mRNA (PMID 34911549)
- [Air Pollutants results in increased abundance of [Ozone co-treated with the compound]] which results in decreased expression of ITGB5 mRNA (PMID 34911549)
- [Air Pollutants results in increased abundance of [Ozone co-treated with the compound]] which results in increased expression of ITGB6 mRNA (PMID 34911549)
- [Air Pollutants results in increased abundance of [Ozone co-treated with the compound]] which results in decreased expression of ITGB7 mRNA (PMID 34911549)
- [Air Pollutants results in increased abundance of [Ozone co-treated with the compound]] which results in increased expression of ITIH2 mRNA (PMID 34911549)
- [Air Pollutants results in increased abundance of [Ozone co-treated with the compound]] which results in increased expression of ITIH4 mRNA (PMID 34911549)
- [Air Pollutants results in increased abundance of [Ozone co-treated with the compound]] which results in decreased expression of ITIH5 mRNA (PMID 34911549)
- [Air Pollutants results in increased abundance of [Ozone co-treated with the compound]] which results in decreased expression of ITK mRNA (PMID 34911549)
- [Air Pollutants results in increased abundance of [Ozone co-treated with the compound]] which results in decreased expression of ITPKB mRNA (PMID 34911549)
- [Air Pollutants results in increased abundance of [Ozone co-treated with the compound]] which results in decreased expression of ITPR2 mRNA (PMID 34911549)
- [Air Pollutants results in increased abundance of [Ozone co-treated with the compound]] which results in decreased expression of ITPRIPL1 mRNA (PMID 34911549)
- [Air Pollutants results in increased abundance of [Ozone co-treated with the compound]] which results in decreased expression of IVD mRNA (PMID 34911549)
- [Air Pollutants results in increased abundance of [Ozone co-treated with the compound]] which results in decreased expression of JADE1 mRNA (PMID 34911549)
- [Air Pollutants results in increased abundance of [Ozone co-treated with the compound]] which results in decreased expression of JADE2 mRNA (PMID 34911549)
- [Air Pollutants results in increased abundance of [Ozone co-treated with the compound]] which results in decreased expression of JAG2 mRNA (PMID 34911549)
- [Air Pollutants results in increased abundance of [Ozone co-treated with the compound]] which results in decreased expression of JAM2 mRNA (PMID 34911549)
- [Air Pollutants results in increased abundance of [Ozone co-treated with the compound]] which results in decreased expression of JAML mRNA (PMID 34911549)
- [Air Pollutants results in increased abundance of the compound] which results in increased expression of JAML mRNA (PMID 34911549)
- [Air Pollutants results in increased abundance of [Ozone co-treated with the compound]] which results in decreased expression of JCAD mRNA (PMID 34911549)
- [Air Pollutants results in increased abundance of [Ozone co-treated with the compound]] which results in increased expression of JHY mRNA (PMID 34911549)
- [Air Pollutants results in increased abundance of [Ozone co-treated with the compound]] which results in increased expression of JMJD7 mRNA (PMID 34911549)
- [Air Pollutants results in increased abundance of [Ozone co-treated with the compound]] which results in increased expression of JPT2 mRNA (PMID 34911549)
- [Air Pollutants results in increased abundance of [Ozone co-treated with the compound]] which results in increased expression of JUNB mRNA (PMID 34911549)
- [Air Pollutants results in increased abundance of [Ozone co-treated with the compound]] which results in decreased expression of KANK3 mRNA (PMID 34911549)
- [Air Pollutants results in increased abundance of the compound] which results in decreased expression of KANK3 mRNA (PMID 34911549)
- [Air Pollutants results in increased abundance of [Ozone co-treated with the compound]] which results in decreased expression of KANK4 mRNA (PMID 34911549)
- [Air Pollutants results in increased abundance of [Ozone co-treated with the compound]] which results in decreased expression of KANSL2 mRNA (PMID 34911549)
- [Air Pollutants results in increased abundance of [Ozone co-treated with the compound]] which results in decreased expression of KAT6B mRNA (PMID 34911549)
- [Air Pollutants results in increased abundance of [Ozone co-treated with the compound]] which results in increased expression of KATNAL1 mRNA (PMID 34911549)
- [Air Pollutants results in increased abundance of [Ozone co-treated with the compound]] which results in increased expression of KATNAL2 mRNA (PMID 34911549)
- [Air Pollutants results in increased abundance of [Ozone co-treated with the compound]] which results in increased expression of KATNB1 mRNA (PMID 34911549)
- [Air Pollutants results in increased abundance of the compound] which results in increased expression of KAZN mRNA (PMID 34911549)
- [Air Pollutants results in increased abundance of [Ozone co-treated with the compound]] which results in increased expression of KBTBD6 mRNA (PMID 34911549)
- [Air Pollutants results in increased abundance of [Ozone co-treated with the compound]] which results in decreased expression of KCNA2 mRNA (PMID 34911549)
- [Air Pollutants results in increased abundance of [Ozone co-treated with the compound]] which results in decreased expression of KCNAB2 mRNA (PMID 34911549)
- [Air Pollutants results in increased abundance of [Ozone co-treated with the compound]] which results in increased expression of KCNB1 mRNA (PMID 34911549)
- [Air Pollutants results in increased abundance of [Ozone co-treated with the compound]] which results in decreased expression of KCNF1 mRNA (PMID 34911549)
- [Air Pollutants results in increased abundance of [Ozone co-treated with the compound]] which results in increased expression of KCNK1 mRNA (PMID 34911549)
- [Air Pollutants results in increased abundance of [Ozone co-treated with the compound]] which results in decreased expression of KCNK3 mRNA (PMID 34911549)
- [Air Pollutants results in increased abundance of [Ozone co-treated with the compound]] which results in decreased expression of KCNK5 mRNA (PMID 34911549)
- [Air Pollutants results in increased abundance of [Ozone co-treated with the compound]] which results in increased expression of KCNN3 mRNA (PMID 34911549)
- [Air Pollutants results in increased abundance of the compound] which results in increased expression of KCNN3 mRNA (PMID 34911549)
- [Air Pollutants results in increased abundance of [Ozone co-treated with the compound]] which results in decreased expression of KCNQ4 mRNA (PMID 34911549)
- [Air Pollutants results in increased abundance of [Ozone co-treated with the compound]] which results in decreased expression of KCNQ5 mRNA (PMID 34911549)
- [Air Pollutants results in increased abundance of [Ozone co-treated with the compound]] which results in increased expression of KCTD1 mRNA (PMID 34911549)
- [Air Pollutants results in increased abundance of [Ozone co-treated with the compound]] which results in decreased expression of KCTD12B mRNA (PMID 34911549)
- [Air Pollutants results in increased abundance of [Ozone co-treated with the compound]] which results in decreased expression of KDM4B mRNA (PMID 34911549)
- [Air Pollutants results in increased abundance of [Ozone co-treated with the compound]] which results in decreased expression of KDM6B mRNA (PMID 34911549)
- [Air Pollutants results in increased abundance of [Ozone co-treated with the compound]] which results in decreased expression of KDR mRNA (PMID 34911549)
- [Air Pollutants results in increased abundance of [Ozone co-treated with the compound]] which results in increased expression of KHDRBS3 mRNA (PMID 34911549)
- [Air Pollutants results in increased abundance of [Ozone co-treated with the compound]] which results in increased expression of KIF11 mRNA (PMID 34911549)
- [Air Pollutants results in increased abundance of [Ozone co-treated with the compound]] which results in increased expression of KIF14 mRNA (PMID 34911549)
- [Air Pollutants results in increased abundance of [Ozone co-treated with the compound]] which results in increased expression of KIF15 mRNA (PMID 34911549)
- [Air Pollutants results in increased abundance of [Ozone co-treated with the compound]] which results in increased expression of KIF18A mRNA (PMID 34911549)
- [Air Pollutants results in increased abundance of [Ozone co-treated with the compound]] which results in increased expression of KIF18B mRNA (PMID 34911549)
- [Air Pollutants results in increased abundance of [Ozone co-treated with the compound]] which results in increased expression of KIF20A mRNA (PMID 34911549)
- [Air Pollutants results in increased abundance of the compound] which results in increased expression of KIF20A mRNA (PMID 34911549)
- [Air Pollutants results in increased abundance of [Ozone co-treated with the compound]] which results in decreased expression of KIF21B mRNA (PMID 34911549)
- [Air Pollutants results in increased abundance of [Ozone co-treated with the compound]] which results in increased expression of KIF22 mRNA (PMID 34911549)
- [Air Pollutants results in increased abundance of [Ozone co-treated with the compound]] which results in increased expression of KIF23 mRNA (PMID 34911549)
- [Air Pollutants results in increased abundance of [Ozone co-treated with the compound]] which results in increased expression of KIF24 mRNA (PMID 34911549)
- [Air Pollutants results in increased abundance of [Ozone co-treated with the compound]] which results in decreased expression of KIF26A mRNA (PMID 34911549)
- [Air Pollutants results in increased abundance of [Ozone co-treated with the compound]] which results in decreased expression of KIF27 mRNA (PMID 34911549)
- [Air Pollutants results in increased abundance of [Ozone co-treated with the compound]] which results in increased expression of KIF2C mRNA (PMID 34911549)
- [Air Pollutants results in increased abundance of [Ozone co-treated with the compound]] which results in decreased expression of KIF3C mRNA (PMID 34911549)
- [Air Pollutants results in increased abundance of [Ozone co-treated with the compound]] which results in increased expression of KIF4 mRNA (PMID 34911549)
- [Air Pollutants results in increased abundance of [Ozone co-treated with the compound]] which results in increased expression of KIFC1 mRNA (PMID 34911549)
- [Air Pollutants results in increased abundance of [Ozone co-treated with the compound]] which results in increased expression of KIFC5B mRNA (PMID 34911549)
- [Air Pollutants results in increased abundance of [Ozone co-treated with the compound]] which results in decreased expression of KIT mRNA (PMID 34911549)
- [Air Pollutants results in increased abundance of [Ozone co-treated with the compound]] which results in decreased expression of KITL mRNA (PMID 34911549)
- [Air Pollutants results in increased abundance of [Ozone co-treated with the compound]] which results in decreased expression of KLC1 mRNA (PMID 34911549)
- [Air Pollutants results in increased abundance of [Ozone co-treated with the compound]] which results in decreased expression of KLF11 mRNA (PMID 34911549)
- [Air Pollutants results in increased abundance of [Ozone co-treated with the compound]] which results in decreased expression of KLF13 mRNA (PMID 34911549)
- [Air Pollutants results in increased abundance of [Ozone co-treated with the compound]] which results in decreased expression of KLF15 mRNA (PMID 34911549)
- [Air Pollutants results in increased abundance of [Ozone co-treated with the compound]] which results in decreased expression of KLF2 mRNA (PMID 34911549)
- [Air Pollutants results in increased abundance of the compound] which results in decreased expression of KLF2 mRNA (PMID 34911549)
- [Air Pollutants results in increased abundance of [Ozone co-treated with the compound]] which results in decreased expression of KLF4 mRNA (PMID 34911549)
- [Air Pollutants results in increased abundance of [Ozone co-treated with the compound]] which results in decreased expression of KLF7 mRNA (PMID 34911549)
- [Air Pollutants results in increased abundance of [Ozone co-treated with the compound]] which results in decreased expression of KLF9 mRNA (PMID 34911549)
- [Air Pollutants results in increased abundance of [Ozone co-treated with the compound]] which results in increased expression of KLHDC8A mRNA (PMID 34911549)
- [Air Pollutants results in increased abundance of [Ozone co-treated with the compound]] which results in increased expression of KLHDC9 mRNA (PMID 34911549)
- [Air Pollutants results in increased abundance of [Ozone co-treated with the compound]] which results in decreased expression of KLHL18 mRNA (PMID 34911549)
- [Air Pollutants results in increased abundance of [Ozone co-treated with the compound]] which results in decreased expression of KLHL26 mRNA (PMID 34911549)
- [Air Pollutants results in increased abundance of [Ozone co-treated with the compound]] which results in decreased expression of KLHL36 mRNA (PMID 34911549)
- [Air Pollutants results in increased abundance of [Ozone co-treated with the compound]] which results in decreased expression of KLHL6 mRNA (PMID 34911549)
- [Air Pollutants results in increased abundance of [Ozone co-treated with the compound]] which results in increased expression of KLK10 mRNA (PMID 34911549)
- [Air Pollutants results in increased abundance of [Ozone co-treated with the compound]] which results in increased expression of KLK13 mRNA (PMID 34911549)
- [Air Pollutants results in increased abundance of [Ozone co-treated with the compound]] which results in decreased expression of KLRA13-PS mRNA (PMID 34911549)
- [Air Pollutants results in increased abundance of the compound] which results in increased expression of KLRA17 mRNA (PMID 34911549)
- [Air Pollutants results in increased abundance of [Ozone co-treated with the compound]] which results in decreased expression of KLRA4 mRNA (PMID 34911549)
- [Air Pollutants results in increased abundance of [Ozone co-treated with the compound]] which results in decreased expression of KLRA8 mRNA (PMID 34911549)
- [Air Pollutants results in increased abundance of [Ozone co-treated with the compound]] which results in decreased expression of KLRB1C mRNA (PMID 34911549)
- [Air Pollutants results in increased abundance of [Ozone co-treated with the compound]] which results in decreased expression of KLRC2 mRNA (PMID 34911549)
- [Air Pollutants results in increased abundance of [Ozone co-treated with the compound]] which results in decreased expression of KLRD1 mRNA (PMID 34911549)
- [Air Pollutants results in increased abundance of [Ozone co-treated with the compound]] which results in decreased expression of KLRI2 mRNA (PMID 34911549)
- [Air Pollutants results in increased abundance of [Ozone co-treated with the compound]] which results in decreased expression of KLRK1 mRNA (PMID 34911549)
- [Air Pollutants results in increased abundance of [Ozone co-treated with the compound]] which results in decreased expression of KMO mRNA (PMID 34911549)
- [Air Pollutants results in increased abundance of [Ozone co-treated with the compound]] which results in decreased expression of KMT2C mRNA (PMID 34911549)
- [Air Pollutants results in increased abundance of [Ozone co-treated with the compound]] which results in decreased expression of KMT2D mRNA (PMID 34911549)
- [Air Pollutants results in increased abundance of [Ozone co-treated with the compound]] which results in increased expression of KNG2 mRNA (PMID 34911549)
- [Air Pollutants results in increased abundance of [Ozone co-treated with the compound]] which results in increased expression of KNL1 mRNA (PMID 34911549)
- [Air Pollutants results in increased abundance of [Ozone co-treated with the compound]] which results in increased expression of KNOP1 mRNA (PMID 34911549)
- [Air Pollutants results in increased abundance of [Ozone co-treated with the compound]] which results in increased expression of KNSTRN mRNA (PMID 34911549)
- [Air Pollutants results in increased abundance of [Ozone co-treated with the compound]] which results in increased expression of KNTC1 mRNA (PMID 34911549)
- [Air Pollutants results in increased abundance of [Ozone co-treated with the compound]] which results in increased expression of KPNA2 mRNA (PMID 34911549)
- [Air Pollutants results in increased abundance of [Ozone co-treated with the compound]] which results in increased expression of KPNA3 mRNA (PMID 34911549)
- [Air Pollutants results in increased abundance of [Ozone co-treated with the compound]] which results in increased expression of KRT15 mRNA (PMID 34911549)
- [Air Pollutants results in increased abundance of [Ozone co-treated with the compound]] which results in increased expression of KRT18 mRNA (PMID 34911549)
- [Air Pollutants results in increased abundance of [Ozone co-treated with the compound]] which results in increased expression of KRT19 mRNA (PMID 34911549)
- [Air Pollutants results in increased abundance of [Ozone co-treated with the compound]] which results in decreased expression of KRT23 mRNA (PMID 34911549)
- [Air Pollutants results in increased abundance of [Ozone co-treated with the compound]] which results in increased expression of KRT4 mRNA (PMID 34911549)
- [Air Pollutants results in increased abundance of [Ozone co-treated with the compound]] which results in increased expression of KRT7 mRNA (PMID 34911549)
- [Air Pollutants results in increased abundance of [Ozone co-treated with the compound]] which results in increased expression of KRT8 mRNA (PMID 34911549)
- [Air Pollutants results in increased abundance of [Ozone co-treated with the compound]] which results in increased expression of KRT87 mRNA (PMID 34911549)
- [Air Pollutants results in increased abundance of [Ozone co-treated with the compound]] which results in increased expression of KRTAP17-1 mRNA (PMID 34911549)
- [Air Pollutants results in increased abundance of [Ozone co-treated with the compound]] which results in decreased expression of KSR1 mRNA (PMID 34911549)
- [Air Pollutants results in increased abundance of [Ozone co-treated with the compound]] which results in increased expression of KYNU mRNA (PMID 34911549)
- [Air Pollutants results in increased abundance of [Ozone co-treated with the compound]] which results in increased expression of LACTB mRNA (PMID 34911549)
- [Air Pollutants results in increased abundance of [Ozone co-treated with the compound]] which results in increased expression of LAD1 mRNA (PMID 34911549)
- [Air Pollutants results in increased abundance of [Ozone co-treated with the compound]] which results in increased expression of LAGE3 mRNA (PMID 34911549)
- [Air Pollutants results in increased abundance of [Ozone co-treated with the compound]] which results in increased expression of LAMA1 mRNA (PMID 34911549)
- [Air Pollutants results in increased abundance of [Ozone co-treated with the compound]] which results in decreased expression of LAMB1 mRNA (PMID 34911549)
- [Air Pollutants results in increased abundance of [Ozone co-treated with the compound]] which results in increased expression of LAMB3 mRNA (PMID 34911549)
- [Air Pollutants results in increased abundance of [Ozone co-treated with the compound]] which results in increased expression of LAMC2 mRNA (PMID 34911549)
- [Air Pollutants results in increased abundance of [Ozone co-treated with the compound]] which results in decreased expression of LAMC3 mRNA (PMID 34911549)
- [Air Pollutants results in increased abundance of [Ozone co-treated with the compound]] which results in increased expression of LAP3 mRNA (PMID 34911549)
- [Air Pollutants results in increased abundance of [Ozone co-treated with the compound]] which results in decreased expression of LAPTM5 mRNA (PMID 34911549)
- [Air Pollutants results in increased abundance of [Ozone co-treated with the compound]] which results in increased expression of LARP1B mRNA (PMID 34911549)
- [Air Pollutants results in increased abundance of [Ozone co-treated with the compound]] which results in increased expression of LARP7 mRNA (PMID 34911549)
- [Air Pollutants results in increased abundance of [Ozone co-treated with the compound]] which results in decreased expression of LAT mRNA (PMID 34911549)
- [Air Pollutants results in increased abundance of [Ozone co-treated with the compound]] which results in decreased expression of LAT2 mRNA (PMID 34911549)
- [Air Pollutants results in increased abundance of [Ozone co-treated with the compound]] which results in decreased expression of LATS2 mRNA (PMID 34911549)
- [Air Pollutants results in increased abundance of [Ozone co-treated with the compound]] which results in decreased expression of LAX1 mRNA (PMID 34911549)
- [Air Pollutants results in increased abundance of [Ozone co-treated with the compound]] which results in decreased expression of LAYN mRNA (PMID 34911549)
- [Air Pollutants results in increased abundance of [Ozone co-treated with the compound]] which results in increased expression of LBHD1 mRNA (PMID 34911549)
- [Air Pollutants results in increased abundance of the compound] which results in increased expression of LCA5 mRNA (PMID 34911549)
- [Air Pollutants results in increased abundance of [Ozone co-treated with the compound]] which results in decreased expression of LCK mRNA (PMID 34911549)
- [Air Pollutants results in increased abundance of [Ozone co-treated with the compound]] which results in increased expression of LCN2 mRNA (PMID 34911549)
- [Air Pollutants results in increased abundance of the compound] which results in increased expression of LCN2 mRNA (PMID 34911549)
- [Air Pollutants results in increased abundance of the compound] which results in increased expression of LCP1 mRNA (PMID 34911549)
- [Air Pollutants results in increased abundance of [Ozone co-treated with the compound]] which results in decreased expression of LCP2 mRNA (PMID 34911549)
- [Air Pollutants results in increased abundance of the compound] which results in increased expression of LCP2 mRNA (PMID 34911549)
- [Air Pollutants results in increased abundance of [Ozone co-treated with the compound]] which results in decreased expression of LDB1 mRNA (PMID 34911549)
- [Air Pollutants results in increased abundance of [Ozone co-treated with the compound]] which results in increased expression of LDHA mRNA (PMID 34911549)
- [Air Pollutants results in increased abundance of [Ozone co-treated with the compound]] which results in decreased expression of LDLRAP1 mRNA (PMID 34911549)
- [Air Pollutants results in increased abundance of [Ozone co-treated with the compound]] which results in decreased expression of LEF1 mRNA (PMID 34911549)
- [Air Pollutants results in increased abundance of [Ozone co-treated with the compound]] which results in decreased expression of LEFTY1 mRNA (PMID 34911549)
- [Air Pollutants results in increased abundance of [Ozone co-treated with the compound]] which results in decreased expression of LENG8 mRNA (PMID 34911549)
- [Air Pollutants results in increased abundance of [Ozone co-treated with the compound]] which results in decreased expression of LEPR mRNA (PMID 34911549)
- [Air Pollutants results in increased abundance of [Ozone co-treated with the compound]] which results in increased expression of LGALS1 mRNA (PMID 34911549)
- [Air Pollutants results in increased abundance of [Ozone co-treated with the compound]] which results in increased expression of LGALS3 mRNA (PMID 34911549)
- [Air Pollutants results in increased abundance of [Ozone co-treated with the compound]] which results in decreased expression of LGALS4 mRNA (PMID 34911549)
- [the compound results in increased abundance of Particulate Matter] which results in increased expression of LGR5 mRNA (PMID 37981204)
- [Air Pollutants results in increased abundance of [Ozone co-treated with the compound]] which results in increased expression of LHFPL2 mRNA (PMID 34911549)
- [Air Pollutants results in increased abundance of [Ozone co-treated with the compound]] which results in decreased expression of LHFPL6 mRNA (PMID 34911549)
- [Air Pollutants results in increased abundance of [Ozone co-treated with the compound]] which results in increased expression of LIF mRNA (PMID 34911549)
- [Air Pollutants results in increased abundance of [Ozone co-treated with the compound]] which results in decreased expression of LIFR mRNA (PMID 34911549)

Compound: Soot (MeSH D053260)
